# hsa-miR-509-5p

Organism: Homo sapiens
Source: miRTarBase
Content: experimentally tested microRNA to target interactions; genes are those of the organism named

Repressed targets with strong evidence (1):
- YWHAG (tyrosine 3-monooxygenase/tryptophan 5-monooxygenase activation protein gamma): Luciferase reporter assay, qRT-PCR, Western blot; PMID 27894843

Weak evidence from HITS-CLIP, PMID 19536157 (4):
- NOA1 (nitric oxide associated 1)
- SLC4A2 (solute carrier family 4 member 2)
- NPAS1 (neuronal PAS domain protein 1)
- PHF12 (PHD finger protein 12)

Weak evidence from HITS-CLIP, PMID 21572407 (2):
- XPO5 (exportin 5)
- SLC16A10 (solute carrier family 16 member 10)

Weak evidence from HITS-CLIP, PMID 23313552 (6):
BTG1, IL6R, KIAA1143, LACTB, MRPS25, SLC6A4

Weak evidence from HITS-CLIP, PMID 23824327 (21):
CEP89, SEMA3E, TECPR1, LY6G6E, IBA57, TACO1, CEP43, DRAXIN, MIS18A, ZNF483, BACH2, LAX1, PIKFYVE, TCERG1, PANK3, GLUL, VPS8, CKAP4, BDP1, NHLRC2, SMOC2

Weak evidence from HITS-CLIP, PMID 28735896 (2):
RGS2, UQCRFS1

Weak evidence from PAR-CLIP, PMID 21572407 (15):
- PNRC2 (proline rich nuclear receptor coactivator 2)
- TMEM63A (transmembrane protein 63A)
- GPC4 (glypican 4)
- SRSF9 (serine and arginine rich splicing factor 9)
- RUFY2 (RUN and FYVE domain containing 2)
- HIF1A (hypoxia inducible factor 1 subunit alpha)
- SLC35F5 (solute carrier family 35 member F5)
- ZBTB24 (zinc finger and BTB domain containing 24)
- LCOR (ligand dependent nuclear receptor corepressor)
- PLIN5 (perilipin 5)
- SLC25A45 (solute carrier family 25 member 45)
- CRK (CRK proto-oncogene, adaptor protein)
- NUMB (NUMB endocytic adaptor protein)
- CREBZF (CREB/ATF bZIP transcription factor)
- G3BP1 (G3BP stress granule assembly factor 1)

Weak evidence from PAR-CLIP, PMID 22012620 (6):
- CYP27C1 (cytochrome P450 family 27 subfamily C member 1)
- ESYT2 (extended synaptotagmin 2)
- MLEC (malectin)
- MPDU1 (mannose-P-dolichol utilization defect 1)
- SNRPD3 (small nuclear ribonucleoprotein D3 polypeptide)
- UBE2D4 (ubiquitin conjugating enzyme E2 D4)

Weak evidence from PAR-CLIP, PMID 22100165 (4):
HSD17B12, LINC00598, RMND5A, SRSF11

Weak evidence from PAR-CLIP, PMID 22291592 (1):
- PADI2 (peptidyl arginine deiminase 2)

Weak evidence from PAR-CLIP, PMID 23446348 (5):
TCF7L2, SFTPB, GHITM, ID2, RAB11B

Weak evidence from PAR-CLIP, PMID 23592263 (15):
THBS1, HBP1, ACBD3, COPS7B, VPS28, MTRF1L, RXRB, THEM6, VGLL4, RNF38, POFUT1, RNF111, RAB5B, ENPP5, TMPPE

Weak evidence from PAR-CLIP, PMID 24398324 (1):
TP53INP1

Weak evidence from PAR-CLIP, PMID 26701625 (13):
NCS1, PPL, CRP, PHF1, ZNF221, SOCS7, PLCG1, ABL1, KCNH2, HMGA2, RALBP1, LRRC58, PDP1

Weak evidence from PAR-CLIP, PMID 27292025 (7):
- TOR4A (torsin family 4 member A)
- COTL1 (coactosin like F-actin binding protein 1)
- LRPAP1 (LDL receptor related protein associated protein 1)
- CDKN1A (cyclin dependent kinase inhibitor 1A)
- OSTM1 (osteoclastogenesis associated transmembrane protein 1)
- PPIA (peptidylprolyl isomerase A)
- MTX3 (metaxin 3)
